Reaction catalysed:
- pyrroloquinoline quinone + myo-inositol = pyrroloquinoline quinol + scyllo-inosose + H(+)
Rhea reactions: pyrroloquinoline quinone + myo-inositol = pyrroloquinoline quinol + scyllo-inosose + H(+) (RHEA:27962)

This is EC 1.1.5.n1, quinoprotein inositol dehydrogenase.
Other names: membrane-bound quinoprotein inositol dehydrogenase; PQQ-dependent inositol dehydrogenase; QIDH
Class: Oxidoreductases (EC 1.-.-.-) > Acting on the CH-OH group of donors (EC 1.1.-.-) > With a quinone or similar compound as acceptor (EC 1.1.5.-)
